a cis,cis-delta7,19-C38:2-[acp] (cpd28432) in ModelSEED biochemistry

formula C52H96N3O9PR2S, charge 0; SMILES *[NH2+][C@@H](COP(=O)([O-])OCC(C)(C)[C@@H](O)C(=O)NCCC(=O)NCCSC(=O)CCCCC/C=C\CCCCCCCCCC/C=C\CCCCCCCCCCCCCCCCCC)C(*)=O

Synonyms: cis-cis-D7-19-C38-2-ACPs

MetaCyc cis-cis-D7-19-C38-2-ACPs

Formed in:
- NADH + H+ + a trans-delta2-cis-cis-delta7-19-C38:3-[acp] <=> NAD + a cis,cis-delta7,19-C38:2-[acp] (rxn26629, EC 1.3.1.10)
Consumed in:
- Malonyl-acyl-carrierprotein- + a cis,cis-delta7,19-C38:2-[acp] <=> CO2 + Holo-ACP-Synthases + a cis,cis-delta9,21-3-oxo-C40:2-[acp] (rxn26578, EC 2.3.1.179)
- Malonyl-acyl-carrierprotein- + a cis,cis-delta7,19-C38:2-[acp] <=> CO2 + ACP + a cis,cis-delta9,21-3-oxo-C40:2-[acp] (rxn45402)